Curated chemical-gene interactions, Comparative Toxicogenomics Database
Organism: Rattus norvegicus

The compound binds to protein:
- Adrb1, Adrb2 (PMID 2462161)
- Htr1b (PMID 11888550)

Interactions in context:
- the compound binds to and results in decreased activity of ADRB1 protein (PMID 2888869)
- the compound inhibits the reaction [CGP 12177 binds to ADRB1 protein] (PMID 2462161)
- the compound inhibits the reaction [Dihydroalprenolol binds to ADRB1 protein] (PMID 2462161)
- the compound inhibits the reaction [CGP 12177 binds to ADRB2 protein] (PMID 2462161)
- the compound inhibits the reaction [Dihydroalprenolol binds to ADRB2 protein] (PMID 2462161)
- the compound binds to and results in increased activity of ADRB3 protein (PMID 7815362)
- the compound binds to and affects the activity of HTR1A protein (PMID 9809859)
- the compound binds to and results in decreased activity of HTR1A protein (PMID 2207497)
- the compound inhibits the reaction [Buspirone results in increased secretion of PRL protein] (PMID 18194152)

Effects on cell and tissue processes:
- the compound inhibits the reaction [[NADP co-treated with adenosine diphosphate-ferric chelate] results in increased membrane lipid catabolic process], in Microsomes, Liver (PMID 7767939)
- Naloxone inhibits the reaction [the compound results in decreased regulation of blood pressure], in Blood Vessels (PMID 2767128)
- the compound results in decreased regulation of blood pressure, in Cardiovascular System (PMID 2868089)
- the compound results in decreased regulation of blood pressure, in Blood Vessels (PMID 2767128)
- Yohimbine inhibits the reaction [the compound results in decreased regulation of blood pressure], in Blood Vessels (PMID 2767128)
- the compound results in decreased regulation of heart rate, in Heart (PMID 2767128)
- the compound results in increased regulation of heart rate, in Heart (PMID 2767128, 2868089)

Compound: Pindolol (MeSH D010869)
